EC 3.5.1.12: biotinidase (BRENDA) (part 1 of 2)
Reaction: Biotin amide + H2O = biotin + NH3
Class: Hydrolases > Acting on carbon-nitrogen bonds, other than peptide bonds > In linear amides
Synonyms: amidohydrolase biotinidase, lipoamidase, lipolysine hydrolase, lipoyl-X-hydrolase, biocytin hydrolyzing amidase, BTD, biotinyl-hydrolase, biotinidase
KEGG pathways: Biotin metabolism

Protein in Homo sapiens: human [Knappe 1963, Wastell 1984, Craft 1985, Ebrahim 1986, Chauhan 1986, Hayakawa 1986, Wolf 1990, Garganta 1990, Oizumi 1990, Hart 1991, Oizumi 1991, Oizumi 1993, Evangelatos 1993, Nilsson 1993, Cole 1994, Nilsson 1994, Pomponio 1995, Hymes 1997, Livaniou 1997]; studied in [Brenner 2002, Swango 2000, Bogusiewicz 2004, Hymes 1995, Kobza 2005, Wolf 2005a, Kothapalli 2005, Chew 2006, Stanley 2004, Wolf 2005b, Faith 2007, Kobza 2008, Milankovics 2007, Vlachos 2008, Yilmaz 2009, Perez-Monjaras 2008, Hayakawa 2009, Iqbal 2010, Xia 2011]; BTD (P43251) [Pindolia 2007, Kang 2010, Tiar 2014, Szabo 2015, Borsatto 2019]; BTD (P43251) (hepatic glycogen storage disease patients from Argentina) [Angaroni 2010]; Hungarian population [Milankovics 2010]; BTD (P43251) (gene BTD) [Thodi 2013, Li 2014, So 2012]
Reaction and mechanism in Homo sapiens: biotin amide + H2O = biotin + NH3 (also acts on biotin esters) [Swango 2000]
Natural substrates and products in Homo sapiens: biotin amide + H2O -> ? [Knappe 1963, Wastell 1984, Ebrahim 1986, Chauhan 1986, Hayakawa 1986, Garganta 1990, Oizumi 1990, Oizumi 1991, Oizumi 1993, Evangelatos 1993, Nilsson 1993, Cole 1994, Nilsson 1994, Pomponio 1995, Hymes 1997, Livaniou 1997]; epsilon-N-biotinyl-L-lysine + H2O -> ? [Knappe 1963, Wastell 1984, Craft 1985, Ebrahim 1986, Chauhan 1986, Hayakawa 1986, Wolf 1990, Garganta 1990, Oizumi 1990, Hart 1991, Oizumi 1991, Oizumi 1993, Evangelatos 1993, Nilsson 1993, Cole 1994, Nilsson 1994, Pomponio 1995, Hymes 1997, Livaniou 1997]; biotin amide + H2O -> ? (very short biotinyl peptides, enzyme is not active when biotin is attached to large native proteins, for example intact holocarboxylases) [Craft 1985]; biotin amide + H2O -> ? (cleaves D-biotinylamides and esters, recycling of the vitamin) [Wolf 1990, Hart 1991]; Leu-enkephalin + H2O -> ? [Oizumi 1991, Hymes 1997]; Met-enkephalin + H2O -> ? (suitable natural substrate for biotinidase) [Oizumi 1991, Hymes 1997]; epsilon-N-(D,L-lipoyl)-L-lysine + H2O -> ? [Nilsson 1993, Nilsson 1994]; biocytin + H2O -> biotin + L-lysine (natural substrate, biotinidase is responsible for cleaving biocytin, thereby liberating and recycling biotin) [Swango 2000]; enzymatic activity including biotinidase is not solely responsible for the biotin release from biotinylated IgGs. It is speculated that heat-stable, low-molecular-weight chemical factors present in plasma also catalyze hydrolysis of the amide bond to the carboxyl group of biotin [Bogusiewicz 2004]; biocytin + H2O -> biotin + L-lysine (biotinylation of histones by biotinidase depends on the hydrolytic cleavage of biocytin (biotinyl-epsilon-lysine), coupled to the transfer of biotinyl residue to free amino groups in histones. K4, K9 and K18 in histone H3 are good targets for biotinylation, K14 and K23 are relatively poor targets) [Kobza 2005]; biocytin + H2O -> biotin + L-lysine (i.e. biotin-epsilon-lysine. The enzyme is involved in modification of histones by covalent attachment of the vitamin biotin. A reaction mechanism is proposed by which cleavage of biocytin by biotinidase leads to the formation of a biotinyl-thioester intermediate (cysteine-bound biotin) at or near the active site of biotinidase. In the next step, the biotinyl moiety is transferred from the thioester to the epsilon-amino group of lysine in histones. Biotinidase may catalyze both biotinylation and debiotinylation of histones) [Kothapalli 2005]
Natural substrates and products in Homo sapiens: biotinidase is essential for recycling the vitamin biotin and for transferring biotin to proteins [Stanley 2004]; biotinidase, an amidohydrolase, catalyzes the cleavage of biotin from biocytin or biotinylated peptides formed from proteolytic degradation of the holocarboxylases and other biotinylated proteins [Angaroni 2010]
Substrates and products in Homo sapiens: epsilon-N-biotinyl-L-lysine + H2O => biotin + L-lysine [Knappe 1963, Wastell 1984, Craft 1985, Ebrahim 1986, Chauhan 1986, Hayakawa 1986, Garganta 1990, Oizumi 1990, Hart 1991, Oizumi 1991, Oizumi 1993, Evangelatos 1993, Nilsson 1993, Cole 1994, Nilsson 1994, Pomponio 1995, Hymes 1997, Livaniou 1997]; p-(N-biotinylamino)benzoic acid + H2O => biotin + p-aminobenzoic acid [Knappe 1963, Ebrahim 1986, Chauhan 1986, Hayakawa 1986, Nilsson 1993, Nilsson 1994, Hymes 1997]; biotinyl-4-aminobenzoic acid + H2O -> biotin + 4-aminobenzoic acid (colorimetric synthetic substrate) [Wastell 1984]; biotinyl-6-aminoquinoline + H2O -> biotin + 6-aminoquinoline (BAQ, fluorogenic substrate as assay for biotinidase) [Wastell 1984, Hayakawa 1986]; p-(N-biotinylamino)benzoic acid + H2O => biotin + p-aminobenzoic acid (PAB, artificial substrate) [Craft 1985]; biotinyl-6-aminoquinoline + H2O -> biotin + 6-aminoquinoline [Ebrahim 1986]; N-(+)biotinyl-4-aminobenzoic acid + H2O -> 4-aminobenzoic acid + biotin [Chauhan 1986, Wolf 1990, Kobza 2008]; N-biotinyl-3-aminobenzoic acid + H2O -> biotin + 3-aminobenzoic acid [Chauhan 1986, Wolf 1990]; N-DL-dethiobiotinyl-p-aminobenzoic acid + H2O -> dethiobiotin + 4-aminobenzoic acid [Chauhan 1986]; biotinyl-4-aminobenzoic acid + H2O -> biotin + 4-aminobenzoic acid [Wolf 1990, Hymes 1995]; epsilon-N-biotinyl-L-lysine + H2O => biotin + L-lysine (cannot cleave biocytin that is bound to avidin) [Wolf 1990]; dynorphin A (1-6) + H2O -> ? [Oizumi 1991]; dynorphin A (1-7) + H2O -> ? [Oizumi 1991]; Leu-enkephalin amide + H2O -> ? [Oizumi 1991]; Met-enkephalin + H2O -> ? [Oizumi 1991]; Met-enkephalin amide + H2O -> ? [Oizumi 1991]; biotinyl-di-iodotyramine + H2O -> biotin + di-iodotyramine (radioactive assay for early diagnosis of biotinidase defiency in serum) [Evangelatos 1993]; biotinyl-monoiodotyramine + H2O -> biotin + monoiodotyramine (radioactive assay for early diagnosis of biotinidase defiency in serum) [Evangelatos 1993, Hymes 1997, Livaniou 1997]; (N-D,L-lipoyl-p-aminobenzoic acid) + H2O -> ? [Nilsson 1993, Nilsson 1994]; biotinyl-di-iodotyramine + H2O -> biotin + di-iodotyramine [Livaniou 1997]; biocytin + H2O -> biotin + L-lysine (the enzyme belongs to the nitrilase superfamily) [Brenner 2002]; biocytin + H2O -> biotin + L-lysine (natural substrate) [Swango 2000]; biotin amide + H2O -> biotin + NH3 (good substrate, Cys-245 is likely the active site cysteine, formation of a thioester intermediate between biotin and cysteine) [Swango 2000]
Substrates and products in Homo sapiens: no hydrolysis of acetamide or p-nitroacetanilide [Swango 2000]; biocytin + H2O -> biotin + L-lysine (i.e. biotin-epsilon-lysine. Because polylysine is readily biotinylated by biotinidase in the presence of biocytin, whereas polyarginine is not biotinylated, the enzyme likely transfers biotin to the epsilon-amino group of lysyl residues) [Hymes 1995]; biocytin + H2O -> biotin + L-lysine [Kobza 2005, Faith 2007, Pindolia 2007]; biocytin + H2O -> biotin + L-lysine (i.e. biotin-epsilon-lysine) [Kothapalli 2005]; lysine residues K9 and K13 in N-terminus of human histones H2A and H2AX are targets for biotinylation. K125, K127 and K129 in the C-terminus of histone H2A are targets for biotinylation [Chew 2006]; biotinyl-p-aminobenzoate + H2O -> ? [Milankovics 2007]; biocytin + ? -> biotin + L-lysine [Vlachos 2008, Perez-Monjaras 2008]; N-biotinyl-3-amino benzoate + H2O -> biotin + 3-aminobenzoate [Angaroni 2010]; biotinyl-4-amino benzoic acid + H2O -> biotin + 4-aminobenzoic acid [Borsatto 2019]
Inhibitors (-) in Homo sapiens: biotin (competitive inhibition at acidic pH, no inhibition at ph 7.4 with p-(N-biotinylamino)benzoic acid as substrate) [Knappe 1963, Wastell 1984, Chauhan 1986, Wolf 1990, Hymes 1997]; iodoacetamide [Knappe 1963, Craft 1985]; p-hydroxymercuribenzoate [Knappe 1963, Wolf 1990, Garganta 1990, Oizumi 1993, Nilsson 1994, Hymes 1997]; phenylmethylsulfonyl fluoride (phenylmethanesulfonamide) [Craft 1985]; CuCl2 [Chauhan 1986, Wolf 1990, Nilsson 1994]; guanidine hydrochloride (0.5 M) [Chauhan 1986]; Urea (0.5 M) [Chauhan 1986]; ZnCl2 [Chauhan 1986, Wolf 1990]; monoiodoacetate [Wolf 1990, Hymes 1997]; phenylmethylsulfonyl fluoride [Wolf 1990]; 1,10-phenanthroline [Oizumi 1991]; amastatin (peptidase inhibitor) [Oizumi 1991]; bestatin (peptidase inhibitor) [Oizumi 1991]; Hg2+ [Oizumi 1991, Oizumi 1993, Nilsson 1994]; puromycin (peptidase inhibitor) [Oizumi 1991]; biotin [Hymes 1995]; p-hydroxymercuribenzoate (inhibits biotinidase hydrolase activity and biotinyl-transferase activity) [Hymes 1995]; biotinyl 2-amido-pyridine (40% inhibition at 1 mM) [Kobza 2008]; biotinyl 4-(amidomethyl)phenyl boronic acid (53% inhibition at 1 mM) [Kobza 2008]; biotinyl allylamide (37% inhibition at 1 mM) [Kobza 2008]; biotinyl anilide (55% inhibition at 1 mM) [Kobza 2008]; biotinyl benzylamide (47% inhibition at 1 mM) [Kobza 2008]; biotinyl N-methylanilide (26% inhibition at 1 mM) [Kobza 2008]; biotinyl-methyl 4-(amidomethyl)benzoate (competitive inhibitor, 80% inhibition at 1 mM) [Kobza 2008]; biotin (product inhibition, decreased by fucoidan in hepatocellular carcinoma, but increased in liver cirrhosis) [Hayakawa 2009]
Ki in Homo sapiens: 0.02 mM for biotin (pH 5.5) [Hymes 1995]; 0.485 mM for biotin (pH 7) [Hymes 1995]; 0.06 mM for biotinyl-methyl 4-(amidomethyl)benzoate [Kobza 2008]; 0.09 mM for biotinyl allylamide [Kobza 2008]; 0.26 mM for biotinyl anilide [Kobza 2008]; 0.27 mM for biotinyl 2-amido-pyridine [Kobza 2008]
KM in Homo sapiens: 0.01 mM for biotinyl-4-aminobenzoic acid (porcine liver, human serum) [Wastell 1984]; 0.022 mM for Biotinyl-6-aminoquinoline (human plasma) [Wastell 1984]; 0.005 mM for epsilon-N-biotinyl-L-lysine (human serum) [Craft 1985]; 0.0062 mM for epsilon-N-biotinyl-L-lysine [Craft 1985]; 0.00625 mM for epsilon-N-biotinyl-L-lysine [Craft 1985]; 0.0065 mM for epsilon-N-biotinyl-L-lysine [Craft 1985]; 0.0077 mM for epsilon-N-biotinyl-L-lysine [Ebrahim 1986, Wolf 1990]; 0.002 mM for epsilon-N-biotinyl-L-lysine (human serum) [Chauhan 1986]; 0.0065 mM for epsilon-N-biotinyl-L-lysine (human plasma) [Chauhan 1986]; 0.0077 mM for epsilon-N-biotinyl-L-lysine (pH 5.5) [Chauhan 1986]; 0.0078 mM for epsilon-N-biotinyl-L-lysine (pH 7) [Chauhan 1986]; 0.0306 mM for p-(N-biotinylamino)benzoic acid (pH 5.5, D-biotin as inhibitor) [Chauhan 1986]; 0.0319 mM for p-(N-biotinylamino)benzoic acid (pH 5.5) [Chauhan 1986]; 0.0333 mM for p-(N-biotinylamino)benzoic acid (pH 7) [Chauhan 1986]; 0.0341 mM for p-(N-biotinylamino)benzoic acid (pH 7, D-biocytin as inhibitor) [Chauhan 1986]; 0.0685 mM for N-DL-desthiobiotinyl-p-aminobenzoic acid (pH 7) [Chauhan 1986]; 0.0714 mM for N-DL-desthiobiotinyl-p-aminobenzoic acid (pH 5.5) [Chauhan 1986]; 0.0905 mM for m-(N-biotinylamino)benzoic acid (pH 5.5) [Chauhan 1986]; 0.1002 mM for m-(N-biotinylamino)benzoic acid [Chauhan 1986, Wolf 1990]; 0.05 mM for p-(N-biotinylamino)benzoic acid [Hayakawa 1986]; 0.005 mM for epsilon-N-biotinyl-L-lysine [Wolf 1990, Hymes 1997]; 0.0062 mM for epsilon-N-biotinyl-L-lysine (human plasma) [Wolf 1990, Hymes 1997]; 0.0078 mM for epsilon-N-biotinyl-L-lysine [Wolf 1990, Hymes 1997]; 0.0306 mM for p-(N-biotinylamino)benzoic acid [Wolf 1990]; 0.0319 mM for p-(N-biotinylamino)benzoic acid [Wolf 1990]; 0.0333 mM for p-(N-biotinylamino)benzoic acid [Wolf 1990]; 0.0341 mM for p-(N-biotinylamino)benzoic acid [Wolf 1990]; 0.0051 mM for epsilon-N-biotinyl-L-lysine [Oizumi 1991]; 0.03 mM for p-(N-biotinylamino)benzoic acid [Oizumi 1991]; 0.099 mM for Met-enkephalin amide [Oizumi 1991]; 0.119 mM for Leu-enkephalin amide [Oizumi 1991]; 0.132 mM for dynorphin A (1-7) [Oizumi 1991]; 0.167 mM for dynorphin A (1-6) [Oizumi 1991]; 0.303 mM for Met-enkephalin [Oizumi 1991]; 0.00048 mM for epsilon-N-biotinyl-L-lysine (110000 Da biotinidase) [Oizumi 1993]; 0.0051 mM for epsilon-N-biotinyl-L-lysine (76000 Da biotinidase) [Oizumi 1993]; 0.009 mM for p-(N-biotinylamino)benzoic acid (110000 Da biotinidase) [Oizumi 1993]; 0.03 mM for p-(N-biotinylamino)benzoic acid (76000 Da biotinidase) [Oizumi 1993]
KM in Homo sapiens: 0.0158 mM for biotinyl-monoiodotyramine [Evangelatos 1993, Livaniou 1997]; 0.0259 mM for biotinyl-di-iodotyramine [Evangelatos 1993]; 0.01 mM for biotinyl-4-aminobenzoic acid (human plasma) [Hymes 1997]; 0.027 mM for biotinyl-di-iodotyramine [Livaniou 1997]; enzyme kinetics in liver from hepatoma patients with additional hepatitis B or hepatitis C infection, or from patients with chronic active hepatitis or cirrhosis [Hayakawa 2009]
Specific activity in Homo sapiens: a quantitative analytical method is developed for the determination of biotinidase activity in dried blood spot samples [Szabo 2015]
Function in Homo sapiens: malfunction (BTD mutation leads to hepatic glycogen storage diseases, overview) [Angaroni 2010]; physiological function (BTD is responsible for recycling the vitamin biotin) [Angaroni 2010]; malfunction (biotinidase deficiency, an autosomal recessively inherited disorder, is characterized by neurologic and cutaneous symptoms and can be detected by newborn screening) [Milankovics 2010]; malfunction (biotinidase deficiency is an autosomal recessive disorder of biotin metabolism that causes incomplete recycling of free biotin. The resulting depletion of intracellular biotin leads to impaired activities of biotin-dependent carboxylases. The ensuing clinical phenotype includes progressive neurologic deterioration with epileptic seizures, muscular hypotonia as well as skin eczema) [Iqbal 2010]; malfunction (biotinidase deficiency (BTD) is an inherited disorder with severe clinical manifestations if not treated early) [Thodi 2013]; malfunction (biotinidase deficiency is an autosomal recessive disorder of biotin metabolism leading to varying degrees of neurologic and cutaneous symptoms when untreated, phenotypes, overview) [Tiar 2014]; malfunction biotinidase deficiency is caused by enzyme mutations, correlation of phenotype and genotype, overview [Li 2014]; malfunction (loss of overall biotinidase expression is associated with poor disease free survival in case of thyroid cancer, effect of subcellular compartmentalization of nuclear and cytoplasmic biotinidase on patient survival, correlation of biotinidase expression with clinico-pathological parameters of thyroid cancer patients, overview) [So 2012]
Expression in Homo sapiens: down-regulated (Cr(VI) causes downregulation at the transcriptional level by modification of histone acetylation) [Xia 2011]
Localisation in Homo sapiens: mitochondrion [Chauhan 1986, Nilsson 1994]; cytoplasm [Oizumi 1990, Oizumi 1991, So 2012]; endoplasmic reticulum (splice variants 1a and 1b localize to mitochondria and/or endoplasmic reticulum) [Stanley 2004]; microsome [Stanley 2004]; mitochondrion (splice variants 1a and 1b localize to mitochondria and/or endoplasmic reticulum) [Stanley 2004]; biotinidase is directed to the secretory pathway and perhaps mitochondria [Stanley 2004]; microsome microsomal localization results in secretion [Wolf 2005b]; extracellular [Kang 2010, Angaroni 2010]; nucleus [So 2012]
Source tissue in Homo sapiens: kidney [Knappe 1963, Wastell 1984, Wolf 1990, Nilsson 1994, Hymes 1997]; liver [Knappe 1963, Wastell 1984, Craft 1985, Chauhan 1986, Wolf 1990, Oizumi 1990, Nilsson 1993, Nilsson 1994, Hymes 1997]; blood (serum, plasma, leukocytes) [Wastell 1984, Craft 1985, Ebrahim 1986, Chauhan 1986, Hayakawa 1986, Wolf 1990, Garganta 1990, Hart 1991, Oizumi 1991, Oizumi 1993, Evangelatos 1993, Nilsson 1993, Nilsson 1994, Hymes 1997]; fibroblast [Wastell 1984, Wolf 1990, Hymes 1997, Stanley 2004]; small intestine [Chauhan 1986, Wolf 1990, Nilsson 1994]; adrenal gland [Wolf 1990, Hymes 1997]; brain [Oizumi 1990, Oizumi 1991, Nilsson 1994, Hymes 1997]; hepatocyte [Hymes 1997]; blood plasma [Bogusiewicz 2004]; blood serum [Hymes 1995]; Hep-G2 cell [Stanley 2004]; testis (splice variant 1a is present only in testis) [Stanley 2004]; serum [Faith 2007, Vlachos 2008, Yilmaz 2009]; plasma [Kobza 2008]; hepatocellular carcinoma cell [Hayakawa 2009]; HuH-6 cell [Hayakawa 2009]; liver (from hepatoma patients with additional hepatitis B or hepatitis C infection, or from patients with chronic active hepatitis or cirrhosis) [Hayakawa 2009]; breast cancer cell (analysis of gene expression in breast cancer plasma, diverse tissue samples, profiling, overview) [Kang 2010]; plasma (BTD is significantly downregulated in breast cancer plasma) [Kang 2010]; liver (BTD is synthesized by the liver and secreted into the circulation) [Angaroni 2010]; plasma (BTD is synthesized by the liver and secreted into the circulation) [Angaroni 2010]; bronchial epithelial cell line [Xia 2011]; thyroid cancer cell (enzyme expression analysis in 129 papillary thyroid cancers, 34 benign thyroid tissues and 43 FNA samples. The overall biotinidase expression is decreased in papillary thyroid cancers compared to benign nodules) [So 2012]; blood [Szabo 2015]
Post-translational modification in Homo sapiens: glycoprotein [Swango 2000]
Variants in Homo sapiens: naturally occuring missense mutations resulting in profound biotinidase deficiency [Swango 2000]; A171T/D444H (15-27% activity compared to the wild type enzyme) [Milankovics 2007]; A82D (4% activity compared to the wild type enzyme) [Milankovics 2007]; C418S/D444H (24% activity compared to the wild type enzyme) [Milankovics 2007]; E112K/Q456H (1% activity compared to the wild type enzyme) [Milankovics 2007]; E112K/R538C (1% activity compared to the wild type enzyme) [Milankovics 2007]; E218Q/L278V (1% activity compared to the wild type enzyme) [Milankovics 2007]; E46X/D444H (20% activity compared to the wild type enzyme) [Milankovics 2007]; L215F/D444H (17% activity compared to the wild type enzyme) [Milankovics 2007]; L278V/D444H (14-20% activity compared to the wild type enzyme) [Milankovics 2007]; N195S/D444H (21% activity compared to the wild type enzyme) [Milankovics 2007]; Q456H (2% activity compared to the wild type enzyme) [Milankovics 2007]; Q456H/D444H (19-29% activity compared to the wild type enzyme) [Milankovics 2007]; Q456H/R538C (2% activity compared to the wild type enzyme) [Milankovics 2007]; R157C/D444H (18-23% activity compared to the wild type enzyme) [Milankovics 2007]; R538C/D444H (16-25% activity compared to the wild type enzyme) [Milankovics 2007]; T152P/D444H (20% activity compared to the wild type enzyme) [Milankovics 2007]; V199M/R211C (8% activity compared to the wild type enzyme) [Milankovics 2007]; V62M (1% activity compared to the wild type enzyme) [Milankovics 2007]; D444H (naturally occuring mutation of BTD in patients with hepatic glycogen storage disease, GSD-Ia, the mutant shows normal enzyme activity compared to wild-type) [Angaroni 2010]; A171T/D444H (naturally occuring mutation involved in BTD deficiency in Hungarian patients) [Milankovics 2010]; D444H (naturally occuring mutation involved in BTD deficiency in Hungarian patients) [Milankovics 2010]; c.98_104del7 insTCC is a naturally occuring truncation mutation involved in BTD deficiency [Milankovics 2010]; Q456H (naturally occuring mutation involved in BTD deficiency in Hungarian patients) [Milankovics 2010]; R538C (naturally occuring mutation involved in BTD deficiency in Hungarian patients) [Milankovics 2010]; G34D/G114V (naturally occuring mutation in a Spanish patient with enzyme deficiency) [Iqbal 2010]; L71P (naturally occuring mutation, with additional frameshift mutation in this mutant, in an Indian patient with enzyme deficiency) [Iqbal 2010]
Variants in Homo sapiens: identification of several frameshift mutations, overview [Iqbal 2010]; P187S (naturally occuring mutation in an Austrian patient with enzyme deficiency) [Iqbal 2010]; R538C (naturally occuring mutation, with additional frameshift mutation in this mutant, in a Spanish patient with enzyme deficiency) [Iqbal 2010]; S311R (naturally occuring mutation in a Spanish patient with enzyme deficiency) [Iqbal 2010]; Y425Ter (naturally occuring mutation, with additional frameshift mutation in this mutant, in several Austrian patients with enzyme deficiency) [Iqbal 2010]; C186Y/D444H (naturally occuring mutation involved in biotinidase deficiency) [Thodi 2013]; D444H (naturally occuring homozygous mutation involved in biotinidase deficiency) [Thodi 2013]; D444H/Q456H (naturally occuring mutation involved in biotinidase deficiency) [Thodi 2013]; D444H/T532M (naturally occuring mutation involved in biotinidase deficiency) [Thodi 2013]; R157H/D444H (naturally occuring mutation involved in biotinidase deficiency) [Thodi 2013]; C458fs/H323R naturally occuring mutation involved in biotinidase deficiency, no phenotype [Li 2014]; D228G/D444H naturally occuring mutation involved in biotinidase deficiency, no phenotype [Li 2014]; D444H naturally occuring mutation involved in biotinidase deficiency, the mutant enzyme shows 50% reduced activity compaerd to the wild-type enzyme, with phenotype [Li 2014]; M86R/Q456H naturally occuring mutation involved in biotinidase deficiency, no phenotype [Li 2014]; N300H/D444H naturally occuring mutation involved in biotinidase deficiency, no phenotype [Li 2014]; R209H naturally occuring mutation involved in biotinidase deficiency, no phenotype [Li 2014]; R209H/Q456H naturally occuring mutation involved in biotinidase deficiency, no phenotype [Li 2014]; T152R/D444H naturally occuring mutation involved in biotinidase deficiency, no phenotype [Li 2014]; T234I naturally occuring mutation involved in biotinidase deficiency, no phenotype [Li 2014]; T234I/D444H naturally occuring mutation involved in biotinidase deficiency, no phenotype [Li 2014]; correlation of biotinidase expression with clinico-pathological parameters of thyroid cancer patients, overview [So 2012]; C160Y (impaired biotinidase activity (activity in cells: 14%, activity in medium: 0.3%) and undetectable amount of protein in intra and extracellular space. Variant identified among Brazilian individuals showing low activity of biotinidase in serum) [Borsatto 2019]
Variants in Homo sapiens: D222N (variant shows normal activity) [Borsatto 2019]; D444H (expression of the variant results in detectable protein and slightly reduced activity in cells (activity in cells: 46%; activity in medium: 115%)) [Borsatto 2019]; L40P (impaired biotinidase activity (activity in cells: 33%, activity in medium: 7%) and undetectable amount of protein in intra and extracellular space. Variant identified among Brazilian individuals showing low activity of biotinidase in serum) [Borsatto 2019]; L446P (impaired biotinidase activity (activity in cells: 0%, activity in medium: 2%) and undetectable amount of protein in intra and extracellular space. Variant identified among Brazilian individuals showing low activity of biotinidase in serum) [Borsatto 2019]; N489S (activity in medium is 43% compared to wild-type activity) [Borsatto 2019]
Subunits in Homo sapiens: monomer (1 * 76000, SDS-PAGE) [Craft 1985]; monomer (1 * 68000, SDS-PAGE) [Chauhan 1986, Oizumi 1990]; monomer [Wolf 1990, Swango 2000]; monomer (1 * 92000, SDS-PAGE) [Garganta 1990]
Molecular weight in Homo sapiens: 76000 Da (gel filtration) [Craft 1985, Wolf 1990]; 78000 Da (gel filtration) [Craft 1985]; 115000 Da (gel filtration, impure biotinidase) [Craft 1985]; 68000 Da (gel filtration, SDS-PAGE, sedimentation analysis) [Chauhan 1986]; 76000 Da [Chauhan 1986, Oizumi 1991, Oizumi 1993, Nilsson 1993]; 80000 Da (SDS-PAGE) [Chauhan 1986]; 110000 Da (gel filtration) [Chauhan 1986, Oizumi 1993]; 115000 Da [Chauhan 1986, Wolf 1990, Oizumi 1993]; 66000-76000 Da (SDS-PAGE, sedimentation analysis) [Wolf 1990]; 110000 Da [Wolf 1990]; 92000 Da (gel filtration) [Garganta 1990]; 68000 Da [Oizumi 1990]; 60000 Da (gel filtration, treated with N-glycanase) [Hart 1991]; 71000 Da (gel filtration, treated with neuraminidase) [Hart 1991]; 76500 Da (gel filtration, SDS-PAGE, normal serum biotinidase has 9 isoforms) [Hart 1991]; 110000 Da (isoenzyme, co-purified in addition to a 76000 kD biotinidase) [Oizumi 1993, Hymes 1997]; 56770 Da (estimated from amino acid sequence) [Hymes 1997]; 66000-76000 Da [Hymes 1997]; 70000-80000 Da (glycosylated enzyme) [Hymes 1997]; 85000 Da [Stanley 2004]
pH optimum in Homo sapiens: 4.5-6 (with natural substrate biocytin) [Ebrahim 1986, Chauhan 1986, Hymes 1997]; 6-7.5 (with synthetic substrates) [Ebrahim 1986, Chauhan 1986]; 5-8 (p-(N-biotinylamino)benzoic acid as substrate) [Garganta 1990, Hymes 1997]; 6-6.8 [Evangelatos 1993]; 6-6.8 (for mono- and diiodinated substrates) [Livaniou 1997]; 4.5-6 (hydrolysis of biocytin) [Hymes 1995]; 6 (assay at) [Borsatto 2019]
Temperature optimum in Homo sapiens: 37 °C (assay at) [Borsatto 2019]
pH stability in Homo sapiens: 5-7 [Chauhan 1986]
Thermal stability in Homo sapiens: 60-70 °C (15 min 60°C 60% activity lost, 70°C activity completely lost) [Chauhan 1986, Wolf 1990, Hymes 1997]; 60-70 °C [Nilsson 1994]; 60-70 °C (stable up to 30 min) [Hymes 1997]
Storage in Homo sapiens: -70°C stable [Wolf 1990]; 4°C, 0.1 M phosphate buffer pH 6.0, 1 mM 2-mercaptoethanol, 1 mM EDTA, 1 month without loss of activity [Wolf 1990, Hymes 1997]; -20°C, activity decreases upon storage [Garganta 1990]
Cloning in Homo sapiens: cDNA from a liver library encoding biotinidase cloned and sequenced [Cole 1994, Hymes 1997]; PCR amplification mutational hotspot in biotinidase gene identified, causes biotinidase deficiency, located on chromosome 3p25 [Pomponio 1995]; genotyping of Hungarian population, the most common biotinidase variant alleles are higher in the Hungarian population than in other Caucasian populations [Milankovics 2010]; DNA and amino acid sequence determination and analysis, genotyping in patients from Austria, India, Morocco, and Spain with enzyme deficiency [Iqbal 2010]; genotyping of biotinidase deficiency greek patient genes, real-time PCR [Thodi 2013]; genotyping of biotinidase deficiency algerian patient genes, PCR, mutation analysis reveals three mutations, c.del631C and c.1557T>G within exon 4 and c.324-325insTA in exon 3 [Tiar 2014]; genotyping of biotinidase deficiency american patient genes, quantitative real-time reverse-transcription PCR, most mutations in exon 4, overview [Li 2014]; enzyme expression and immunohistochemic analysis in 169 different samples of thyroid cancer, overview [So 2012]; the variants Leu40Pro, Cys160Tyr, Asp222Asn, Asp444His, Leu446Pro, Asn489Ser and the wild type gene are expressed in HEK 293 cells [Borsatto 2019]
Purification in Homo sapiens: 76000 Da and 110000 Da proteins copurified [Oizumi 1993]

References:
[Knappe 1963] Knappe, J.; Bruemer, W.; Biederbick, K. Reinigung und Eigenschaften der Biotinidase aus Schweinenieren und Lactobacillus casei (1963), Biochem. Z., 338, 599-613.
[Wastell 1984] Wastell, H.; Dale, G.; Bartlett, K. A sensitive fluorimetric rate assay for biotinidase using a new derivative of biotin, biotynyl-6-aminoquinoline (1984), Anal. Biochem., 140, 69-73.
[Craft 1985] Craft, D.V.; Goss, N.H.; Chandramouli, N.; Wood, H.G. Purification of biotinidase from human plasma and its activity on biotinyl peptides (1985), Biochemistry, 24, 2471-2476.
[Ebrahim 1986] Ebrahim, H.; Dakshinamurti, K. A fluorometric assay for biotinidase (1986), Anal. Biochem., 154, 282-286.
[Chauhan 1986] Chauhan, J.; Dakshinamurti, K. Purification and characterization of human serum biotinidase (1986), J. Biol. Chem., 261, 4268-4275.
[Hayakawa 1986] Hayakawa, K.; Oizumi, J. Determination of biotinidase activity by liquid chromatography with fluorometric detection (1986), J. Chromatogr., 383, 148-152.
[Wolf 1990] Wolf, B.; Hymes, J.; Heard, G.S. Biotinidase (1990), Methods Enzymol., 184, 103-111.
[Garganta 1990] Garganta, C.L.; Wolf, B. Lipoamidase activity in human serum is due to biotinidase (1990), Clin. Chim. Acta, 189, 313-326.
[Oizumi 1990] Oizumi, J.; Hayakawa, K. Biotinidase in the porcine cerebrum (1990), Arch. Biochem. Biophys., 278, 381-385.
[Hart 1991] Hart, P.S.; Hymes, J.; Wolf, B. Isoforms of human serum biotinidase (1991), Clin. Chim. Acta, 197, 257-264.
[Oizumi 1991] Oizumi, J.; Hayakawa, K. Enkephalin hydrolysis by human serum biotinidase (1991), Biochim. Biophys. Acta, 1074, 433-438.
[Oizumi 1993] Oizumi, J.; Hayakawa, K. Biocytin-specific 110-kDa biotinidase from human serum (1993), Clin. Chim. Acta, 215, 63-71.
[Evangelatos 1993] Evangelatos, S.A.; Kakabakos, S.E.; Evangelatos, G.P.; Ithakissios, D.S. Determination of serum biotinidase activity with biotinyl derivatives of iodotyramines as substrates (1993), J. Pharm. Sci., 82, 1228-1231.
[Nilsson 1993] Nilsson, L.; Kagedal, B. Co-purification of human serum lipoamidase and biotinidase:evidence that the two enzyme activities are due to the same enzyme protein (1993), Biochem. J., 291, 545-551.
[Cole 1994] Cole, H.; Reynolds, T.R.; Lockyer, J.M.; Buck, G.A.; Denson, T.; Spence, E.J.; Hymes, J.; Wolf, B. Human serum biotinidase cDNA cloning, sequence and characterization (1994), J. Biol. Chem., 269, 6566-6570.
[Nilsson 1994] Nilsson, L.; Kagedal, B. Lipoamidase and biotinidase activities in the rat: Tissue distribution and intracellular localization (1994), Eur. J. Clin. Chem. Clin. Biochem., 32, 501-509.
[Pomponio 1995] Pomponio,R.J.; Reynolds, T.R.; Cole, H.; Buck, G.A.; Wolf, B. Mutational hotspot in the human biotinidase gene causes profound biotinidase deficiency (1995), Nature Genet., 11, 96-98.
[Hymes 1997] Hymes, J.; Fleischhauer, K.; Wolf, B. Biotinidase in serum and tissues (1997), Methods Enzymol., 279, 422-435.
[Livaniou 1997] Livaniou, E.; Kakabakos, S.E.; Evangelatos, S.A.; Evangelatos, G.P.; Ithakissios, D. Determination of serum biotinidase activity with radioiodinated biotinylamide analogs (1997), Methods Enzymol., 279, 442-451.
[Brenner 2002] Brenner, C. Catalysis in the nitrilase superfamily (2002), Curr. Opin. Struct. Biol., 12, 775-782.
[Swango 2000] Swango, K.L.; Hymes, J.; Brown, P.; Wolf, B. Amino acid homologies between human biotinidase and bacterial aliphatic amidases: putative identification of the active site of biotinidase (2000), Mol. Genet. Metab., 69, 111-115.
[Bogusiewicz 2004] Bogusiewicz, A.; Mock, N.I.; Mock, D.M. Release of biotin from biotinylated proteins occurs enzymatically and nonenzymatically in human plasma (2004), Anal. Biochem., 331, 260-266.
[Hymes 1995] Hymes, J.; Fleischauer, K.; Wolf, B. Biotinylation of histones by human serum biotinidase: assessment of biotinyl-transferase activity in sera from normal individuals and children with biotinidase deficiency (1995), Biochem. Mol. Med., 56, 76-83.
[Kobza 2005] Kobza, K.; Camporeale, G.; Rueckert, B.; Kueh, A.; Griffin, J.B.; Sarath, G.; Zempleni, J. K4, K9 and K18 in human histone H3 are targets for biotinylation by biotinidase (2005), FEBS J., 272, 4249-4259.
[Wolf 2005a] Wolf, B.; Jensen, K.P.; Barshop, B.; Blitzer, M.; Carlson, M.; Goudie, D.R.; Gokcay, G.H.; Demirkol, M.; Baykal, T.; Demir, F.; Quary, S.; Shih, L.Y.; Pedro, H.F.; Chen, T.H.; Slonim, A.E. Biotinidase deficiency: novel mutations and their biochemical and clinical correlates (2005), Hum. Mutat., 25, 413.
[Kothapalli 2005] Kothapalli, N.; Camporeale, G.; Kueh, A.; Chew, Y.C.; Oomme, A.M.; Griffin, J.B.; Zempleni, J. Biological functions of biotinylated histones (2005), J. Nutr. Biochem., 16, 446-448.
[Chew 2006] Chew, Y.C.; Camporeale, G.; Kothapalli, N.; Sarath, G.; Zempleni, J. Lysine residues in N-terminal and C-terminal regions of human histone H2A are targets for biotinylation by biotinidase (2006), J. Nutr. Biochem., 17, 225-233.
[Stanley 2004] Stanley, C.M.; Hymes, J.; Wolf, B. Identification of alternatively spliced human biotinidase mRNAs and putative localization of endogenous biotinidase (2004), Mol. Genet. Metab., 81, 300-312.
[Wolf 2005b] Wolf, B.; Jensen, K. Evolutionary conservation of biotinidase: implications for the enzymes structure and subcellular localization (2005), Mol. Genet. Metab., 86, 44-50.
[Faith 2007] Faith, M.; Eapen, C.E.; Wilfred, G.; Ramachandran, J.; Jacob, M. Serum biotinidase is a sensitive and specific biochemical marker of hepatic dysfunction: A preliminary report (2007), Hepatol. Res., 37, 13-17.
[Kobza 2008] Kobza, K.A.; Chaiseeda, K.; Sarath, G.; Takacs, J.M.; Zempleni, J. Biotinyl-methyl 4-(amidomethyl)benzoate is a competitive inhibitor of human biotinidase (2008), J. Nutr. Biochem., 19, 826-832.
[Milankovics 2007] Milankovics, I.; Kamory, E.; Csokay, B.; Fodor, F.; Somogyi, C.; Schuler, A. Mutations causing biotinidase deficiency in children ascertained by newborn screening in Western Hungary (2007), Mol. Genet. Metab., 90, 345-348.
[Pindolia 2007] Pindolia, K.; Jensen, K.; Wolf, B. Three dimensional structure of human biotinidase: computer modeling and functional correlations (2007), Mol. Genet. Metab., 92, 13-22.
[Vlachos 2008] Vlachos, G.D.; Schulpis, K.H.; Papakonstantinou, E.; Papadakis, M.; Elefsiniotis, I.; Papassotiriou, I.; Antsaklis, A. Maternal chronic hepatitis B virus does not affect neonatal biotinidase activity (2008), Acta Paediatr., 97, 362-365.
[Yilmaz 2009] Yilmaz, Y.; Tasdemir, H.A.; Paksu, M.S. The influence of valproic acid treatment on hair and serum zinc levels and serum biotinidase activity (2009), Eur. J. Paediatr. Neurol., 13, 439-443.
[Perez-Monjaras 2008] Perez-Monjaras, A.; Cervantes-Roldan, R.; Meneses-Morales, I.; Gravel, R.A.; Reyes-Carmona, S.; Solorzano-Vargas, S.; Gonzalez-Noriega, A.; Leon-Del-Rio, A. Impaired biotinidase activity disrupts holocarboxylase synthetase expression in late onset multiple carboxylase deficiency (2008), J. Biol. Chem., 283, 34150-34158.
[Hayakawa 2009] Hayakawa, K.; Nagamine, T. Effect of fucoidan on the biotinidase kinetics in human hepatocellular carcinoma (2009), Anticancer Res., 29, 1211-1217.
[Kang 2010] Kang, U.B.; Ahn, Y.; Lee, J.W.; Kim, Y.H.; Kim, J.; Yu, M.H.; Noh, D.Y.; Lee, C. Differential profiling of breast cancer plasma proteome by isotope-coded affinity tagging method reveals biotinidase as a breast cancer biomarker (2010), BMC Cancer, 10, 114.
[Angaroni 2010] Angaroni, C.J.; Giner-Ayala, A.N.; Hill, L.P.; Guelbert, N.B.; Paschini-Capra, A.E.; de Kremer, R.D. Evaluation of the biotinidase activity in hepatic glycogen storage disease patients. Undescribed genetic finding associated with atypical enzymatic behavior: an outlook (2010), J. Inherit. Metab. Dis., 33 Suppl 2, S289-S294.
[Milankovics 2010] Milankovics, I.; Nemeth, K.; Somogyi, C.; Schuler, A.; Fekete, G. High frequencies of biotinidase (BTD) gene mutations in the Hungarian population (2010), J. Inherit. Metab. Dis., 33 Suppl 3, S289-S292.
[Iqbal 2010] Iqbal, F.; Item, C.B.; Vilaseca, M.A.; Jalan, A.; Muehl, A.; Couce, M.L.; Duat, A.; Delgado, M.P.; Bosch, J.; Puche, A.; Campistol, J.; Pineda, M.; Bodamer, O.A. The identification of novel mutations in the biotinidase gene using denaturing high pressure liquid chromatography (dHPLC) (2010), Mol. Genet. Metab., 100, 42-45.
[Xia 2011] Xia, B.; Yang, L.Q.; Huang, H.Y.; Pang, L.; Hu, G.H.; Liu, Q.C.; Yuan, J.H.; Liu, J.J.; Xia, Y.B.; Zhuang, Z.X. Chromium(VI) causes down regulation of biotinidase in human bronchial epithelial cells by modifications of histone acetylation (2011), Toxicol. Lett., 205, 140-145.
[Thodi 2013] Thodi, G.; Schulpis, K.H.; Molou, E.; Georgiou, V.; Loukas, Y.L.; Dotsikas, Y.; Papadopoulos, K.; Biti, S. High incidence of partial biotinidase deficiency cases in newborns of Greek origin (2013), Gene, 524, 361-362.
[Tiar 2014] Tiar, A.; Mekki, A.; Nagara, M.; Rhouma, F.B.; Messaoud, O.; Halim, N.B.; Kefi, R.; Hamlaoui, M.T.; Lebied, A.; Abdelhak, S. Biotinidase deficiency: novel mutations in Algerian patients (2014), Gene, 536, 193-196.
[Li 2014] Li, H.; Spencer, L.; Nahhas, F.; Miller, J.; Fribley, A.; Feldman, G.; Conway, R.; Wolf, B. Novel mutations causing biotinidase deficiency in individuals identified by newborn screening in Michigan including an unique intronic mutation that alters mRNA expression of the biotinidase gene (2014), Mol. Genet. Metab., 112, 242-246.
[So 2012] So, A.K.; Kaur, J.; Kak, I.; Assi, J.; MacMillan, C.; Ralhan, R.; Walfish, P.G. Biotinidase is a novel marker for papillary thyroid cancer aggressiveness (2012), PLoS ONE, 7, e40956.
[Szabo 2015] Szabo, E.; Szatmari, I.; Szonyi, L.; Takats, Z. Quantitative analytical method for the determination of biotinidase activity in dried blood spot samples (2015), Anal. Chem., 87, 10573-10578 .
[Borsatto 2019] Borsatto, T.; Sperb-Ludwig, F.; Blom, H.J.; Schwartz, I.V.D. Effect of BTD gene variants on in vitro biotinidase activity (2019), Mol. Genet. Metab., 127, 361-367 .